Mitochondrial dysfunction EMPTY
Key event 1816, AOP-Wiki

Level of organisation: Cellular
Downstream events: Increase, Oxidative Stress

Part of:
- A cholesterol/glucose dysmetabolism initiated Tau-driven AOP toward memory loss (AO) in sporadic Alzheimer's Disease with plausible MIE's plug-ins for environmental neurotoxicants (AOP 429, as key event)